# mitochondrial chaperone BCS1
KEGG ortholog K08900
Symbol: BCS1

[Diseases]
- Bjornstad syndrome (H00820)
- GRACILE syndrome (H02007)
- Mitochondrial complex III deficiency (H02086)

[Functional classification]
- KEGG Orthology (KO) > Brite Hierarchies > Protein families: genetic information processing > Mitochondrial biogenesis
- Mitochondrial biogenesis > Mitochondrial quality control factors > Mitochondrial respiratory chain complex assembly factors > Complex-III assembly factors

[Genes in model organisms]
- Homo sapiens (human): BCS1L
- Mus musculus (house mouse): Bcs1l
- Drosophila melanogaster (fruit fly): Bcs1
- Caenorhabditis elegans (nematode): bcs-1
- Saccharomyces cerevisiae (budding yeast): BCS1
- Rattus norvegicus (rat): Bcs1l
- Danio rerio (zebrafish): bcs1l
- Schizosaccharomyces pombe (fission yeast): bcs1

[References]
- Blazquez A et al. Infantile mitochondrial encephalomyopathy with unusual phenotype caused by a novel BCS1L mutation in an isolated complex III-deficient patient. Neuromuscul Disord 19:143-6 (2009) doi:10.1016/j.nmd.2008.11.016
- Tamai S et al. Characterization of the mitochondrial protein LETM1, which maintains the mitochondrial tubular shapes and interacts with the AAA-ATPase BCS1L. J Cell Sci 121:2588-600 (2008) doi:10.1242/jcs.026625
